Organism: Zea mays (Maize)

Member: Cytochrome c oxidase subunit 1, gene COX1, UniProt P08742, EC 7.1.1.9
  4 Fe(II)-[cytochrome c] + O2 + 8 H(+)(in) => 4 Fe(III)-[cytochrome c] + 2 H2O + 4 H(+)(out) [RHEA:11436]
  Cofactors: heme, Cu cation
  Location: Mitochondrion inner membrane; Multi-pass membrane protein
  Evidence for the pathway: by similarity

Pathway: oxidative phosphorylation (energy metabolism) in Zea mays (Maize).
